rifamycin-B:oxygen oxidoreductase
KEGG reaction R03736

## Equation
Rifamycin B + Oxygen <=> Rifamycin O + Hydrogen peroxide

## Compounds
  Oxygen (C00007, O2)
  Hydrogen peroxide (C00027, H2O2)
  Rifamycin B (C01848, C39H49NO14)
  Rifamycin O (C01849, C39H47NO14)

## Substrate-product pairs
  Rifamycin B / Rifamycin O (RC00988)
  Oxygen / Hydrogen peroxide (RC02755)

## Enzymes
  rifamycin-B oxidase (EC 1.10.3.6)

## Cross-references
  RHEA: 11295
